Metabolic pathway for glyoxal (GO) and methylglyoxal (MG)
Genomic Rearrangements Leading to Overexpression of Aldo-Keto Reductase YafB of Escherichia coli Confer Resistance to Glyoxal. Minsuk Kwon, et al. J Bacteriol. 2012 Apr;194(8):1979-1988. PMC3318463, F1

Metabolic pathway for glyoxal (GO) and methylglyoxal (MG). GO can be reduced to glycolaldehyde and further to 1,2-ethandiol with the involvement of AKRs, such as YafB, YqhE, and YghZ. MG is converted to d-lactate, lactaldehyde, and acetol by glyoxalase, MG reductase, and AKRs, respectively. Glo III (hchA) catalyzes conversions of GO and MG to glycolic acid and d-lactate without cofactors. AldA, aldehyde dehydrogenase; FucO, l-1,2-propanediol oxidoreductase; Glo I, glyoxalase I; Glo II, glyoxalase II; Glo III, glyoxalase III; GldA, glycerol dehydrogenase; YqhD, aldehyde reductase; GSH, glutathione; SHG, S-2-hydroxyethyl glutathione; SLG, S-lactoylglutathione.
